chloroquine diphosphate
Mus musculus, Comparative Toxicogenomics Database, MeSH C023676

Chloroquine diphosphate results in increased expression of protein:
- Slc10a2 (PMID 23872411)

Interactions in context:
- chloroquine diphosphate inhibits the reaction [Tobacco Smoke Pollution results in increased expression of BECN1 protein] (PMID 27037187)
- [chloroquine diphosphate co-treated with Tobacco Smoke Pollution] results in decreased expression of MAP1LC3B mRNA (PMID 27037187)
- [chloroquine diphosphate co-treated with Tobacco Smoke Pollution] results in decreased expression of MAP1LC3B protein (PMID 27037187)

Effects on cell and tissue processes:
- chloroquine diphosphate inhibits the reaction [Tobacco Smoke Pollution results in increased positive regulation of autophagosome assembly], in Granulosa Cells (PMID 27037187)
